MHF (MHF1-MHF2 (APITD1 -STRA13))
Signalling relations curated in SPIKE. Organism: Homo sapiens.
an evolutionarily conserved FANCM-associated histone-fold MHF heterodimer (MHF1-MHF2) that promotes the remodeling of artificial replication forks and confers cellular resistance to DNA crosslinks and camptothecin.
PMID: 20347418 

- Complex with members: CENPS, CENPX
- Upstream: ICL activates (+) MHF by physical interaction, acting on CENPX [Yan 2010, PMID 20347428]
- Upstream: Replication fork arrest activates (+) MHF by physical interaction, acting on CENPX [Yan 2010, PMID 20347428]
- Downstream: MHF activates (+) the regulation of FANCD2 by FANC(A-B-C-E-F-G-L-M) by indirect, acting on FANCL. Possibly by interaction with the FANCM subunit MHF indirectly contributes
to this process by stimulating recruitment of FANCM and
associated FA core complex to chromatin. [Singh 2010, PMID 20347429]
- Interacts with: FANCM (IP) [PMID 20347418, 20347429]